Regulated operon: yjcN
Organism: Bacillus subtilis 168
Source: DBTBS 4.1

Genes
Genes Synonyms Direction Genome position Function COG ID
yjcN
+ 1265057..1265377

 

Operon evidence: Genome analysis; upstream gene is on the opposite strand
Reference:

Promoters

Binding factor Regulation Location Absolute position Binding seq.(cis-element) Experimental evidence
Rok Negative ND ND ND Albano M, et al. (2005): RG AR DB GS

Terminator

Terminator sequence Absolute position Position from stop codon Free energy [kcal/mol] Downstream of
GAAAGCCTGCGGACACTGATCGTTTTACAGAGAAATTTGTGCTTCGATCGGTGTCCGTTTTTTTTCGCAACT
         >>>>>>>>>>>>>>>>>>>>>>    <<<<<<<<<<<<<<<<<<<<<<
1265420..1265467
43..90
-32.6
yjcN
